Tle6 (MGI:MGI:2149593)
Organism: Mus musculus
Type: Gene Ontology causal activity model

Annotated activities:
- Tle6 acts causally upstream of or within positive regulation of neuron differentiation [genetic interaction: PMID 16314515]
- Tle6 acts causally upstream of or within positive regulation of neurogenesis [mutant phenotype: PMID 16314515]
- Tle6 has protein binding; input Nlrp5 [physical interaction: PMID 18804437]
- Tle6 has protein binding; input Foxg1 [physical interaction: PMID 16314515]
- Tle6 has protein binding; input Ooep [physical interaction: PMID 18804437]
Other statements:
- Tle6 (located in cell cortex (part of animal zygote)) [direct assay: PMID 19376971]
- Tle6 (located in cell cortex) [direct assay: PMID 18804437]
- Tle6 (located in cytosol) [sequence orthology: PMID 16314515]
- Tle6 (located in nucleus) [direct assay: PMID 16314515]
- Tle6 (part of protein-containing complex) [direct assay: PMID 18191828]